Pathway figure: Abnormalities in the DNA damage repair pathway in T cells of rheumatoid arthritis patients
Paper: DNA Damage Response Signals Transduce Stress From Rheumatoid Arthritis Risk Factors Into T Cell Dysfunction. Lan Shao. Front Immunol. 2018;9:3055. PMC6306440, F1
Automatic matches of the figure's words to Homo sapiens gene names (unchecked): MRE11, ATR, ATM

Caption: Abnormalities in the DNA damage repair pathway in T cells of rheumatoid arthritis patients. DNA stability is critical for the function of T cells. Naïve T cells from RA patients have ATM deficiency, which impairs the cells' ability to detect and repair DNA lesions. T cells alternatively upregulate DNA-PKcs. The activated DNA-PKcs-JNK-Bim axis eventually forces naïve T cells into apoptosis. Moreover, there is insufficient activation of the ATM kinase, hTERT, and MRE11A in RA-associated T cells after T cell receptor stimulation, which accelerates the G2/M checkpoint bypass and hyperproliferation. Unrepaired DNA breaks and telomere erosion finally induce T cell death and senescence. To compensate for the T cell pool, naive cells are forced into homeostatic clonal expansion, which facilitates the section of autoreactive T cell.
